neferine
organism not stated, Comparative Toxicogenomics Database, MeSH C057222

Neferine results in decreased activity of protein:
- BACE1 (PMID 20736023)
